Organism: Homo sapiens

Regulation collected from pathway and interaction resources:
- DLG4 (MAGUK scaffold protein DLG4) activates [this gene product] [HPRD, KEGG; PMID 7569905]
- Signalling regulators without a cited paper, each activates [this gene product]: PDYN [KEGG]
- Binding partners, no direction known: CIAPIN1 [HINT, HuRI, IntAct; PMID 27519415, 33961781, 25416956, 31515488, 32296183]; CYCS [HPRD, SPIKE; PMID 10625700, 16713569]; MTUS2 [HuRI, IntAct; PMID 25416956, 31515488]; TCF4 [HuRI, IntAct; PMID 25416956, 31515488]; TCHP [HuRI, IntAct; PMID 25416956, 31515488, 32296183]

Intercellular roles and location: intracellular

Target: NDOR1
Identifier: Q9UHB4
Protein name: NADPH-dependent diflavin oxidoreductase 1